KtzA, acyl-CoA dehydrogenase flavoprotein (MITE MITE0000417; uniprot UPI00015D3A85, genpept ABV56581.1)

Organism: Kutzneria sp. 744
Cluster: Kutzneride 1, Kutzneride 2, Kutzneride 3, Kutzneride 4 (MIBiG BGC0000378)
Cyclopropanforming enzyme of γ-chloroisoleucine thetered as thioester on the carrierprotein KtzC in the Kutzneride pathway. Stereochemistry could not be depicted due to incompatibility with validation engine.

Reaction 1: cyclization. KtzA deprotonates the Cα resulting in an intramolecular attack on the Cγ, eliminating the chlor substituent which forces the collaps into a cyclopropane ring
  *SC(=O)C(N)C(CC)CCl => *SC(=O)C1(N)CC1CC (Cyclization of γ-chloroisoleucine thioester) [intermediate]
  reaction SMARTS: [#6:1]-[#6:2]-[#6:3](-[#6:5](-[#6:7](-[#16:9]-[*])=[#8:8])-[#7:6])-[#6:4]-[Cl]>>[*]-[#16:9]-[#6:7](-[#6:5]1(-[#6:3](-[#6:2]-[#6:1])-[#6:4]-1)-[#7:6])=[#8:8]
  evidence: Heterologous expression, In vitro assay; doi:10.1021/ja8064667

References: doi:10.1021/ja8064667